A biochemical reaction

Equation:
S-Adenosyl-L-methionine + 3''-Amino-3''-deoxygentamicin A2 <=> S-Adenosyl-L-homocysteine + Gentamicin A

Compounds:
* S-Adenosyl-L-methionine (C00019, C15H22N6O5S)
* S-Adenosyl-L-homocysteine (C00021, C14H20N6O5S)
* Gentamicin A (C01917, C18H36N4O10)
* 3''-Amino-3''-deoxygentamicin A2 (C21266, C17H34N4O10)

Substrate-product pairs:
* S-Adenosyl-L-methionine / S-Adenosyl-L-homocysteine (RC00003)
* Gentamicin A / 3''-Amino-3''-deoxygentamicin A2 (RC02262)

Pathways:
* Neomycin, kanamycin and gentamicin biosynthesis (map00524)
* Biosynthesis of secondary metabolites (map01110)

The reaction described above: S-adenosyl-L-methionine:3''-dehydro-3''-amino-gentamicin-A2 N-methyltransferase
KEGG reaction R11292

Enzymes:
* (EC 2.1.1.-)

Orthologs:
* SAM-dependent 3''-N-methyltransferase (genN, K20592)
